Organism: Staphylococcus aureus (strain MSSA476)

Sub-pathway: L-valine from pyruvate
Step 2 of 4: Ketol-acid reductoisomerase (NADP(+)), gene ilvC (SAS1961), UniProt Q6G7Q2, EC 1.1.1.86
  (2R)-2,3-dihydroxy-3-methylbutanoate + NADP(+) = (2S)-2-acetolactate + NADPH + H(+) [RHEA:22068]
  (2R,3R)-2,3-dihydroxy-3-methylpentanoate + NADP(+) = (S)-2-ethyl-2-hydroxy-3-oxobutanoate + NADPH + H(+) [RHEA:13493]
  Cofactors: Mg(2+)
  Evidence for the pathway: by sequence model
Step 3 of 4: Dihydroxy-acid dehydratase, gene ilvD (SAS1958), UniProt Q6G7Q4, EC 4.2.1.9
  (2R)-2,3-dihydroxy-3-methylbutanoate => 3-methyl-2-oxobutanoate + H2O [RHEA:24809]
  (2R,3R)-2,3-dihydroxy-3-methylpentanoate => (S)-3-methyl-2-oxopentanoate + H2O [RHEA:27694]
  Cofactors: [2Fe-2S] cluster, Mg(2+)
  Evidence for the pathway: by sequence model
Step 4 of 4: Probable branched-chain-amino-acid aminotransferase, gene ilvE (SAS0512), UniProt Q6GBT3, EC 2.6.1.42
  L-leucine + 2-oxoglutarate = 4-methyl-2-oxopentanoate + L-glutamate [RHEA:18321]
  L-isoleucine + 2-oxoglutarate = (S)-3-methyl-2-oxopentanoate + L-glutamate [RHEA:24801]
  L-valine + 2-oxoglutarate = 3-methyl-2-oxobutanoate + L-glutamate [RHEA:24813]
  Cofactors: pyridoxal 5'-phosphate

Pathway: L-valine biosynthesis (amino-acid biosynthesis) in Staphylococcus aureus (strain MSSA476).
